Malondialdehyde
Chironomus dilutus, Comparative Toxicogenomics Database, MeSH D008315

Effects on cell and tissue processes:
- [azoxystrobin affects lipid catabolic process] which results in increased abundance of Malondialdehyde (PMID 32339800)
